# PHKG1
Organism: Homo sapiens
Modification: phosphorylation
Protein name: Phosphorylase b kinase gamma catalytic chain, skeletal muscle/heart isoform

Substrates and sites (the sources may list a subunit or partner of the modifying enzyme):
- MAPT: Ser179 [HPRD, KEA; PMID 19651622, 20068231, 8999860]; Ser204 [KEA; PMID 10090741, 12387894, 7706316, 8999860, 9735171, 9771888, 9832145]; Ser227 [KEA; PMID 8999860]; Ser237 [HPRD, KEA; PMID 19651622, 20068231, 8999860]; Ser247 [KEA; PMID 7706316, 8999860]; Ser262 [KEA; PMID 10090741, 12387894, 7706316, 8999860, 9735171, 9771888, 9832145]; Ser263 [KEA; PMID 11104762, 8999860]; Ser285 [KEA; PMID 8999860]; Ser294 [KEA; PMID 11104762, 8999860]; Ser305 [KEA; PMID 7706316, 8999860]; Ser352 [KEA; PMID 11104762, 8999860]; Ser554 [HPRD, KEA, SIGNOR; PMID 19651622, 20068231, 8999860]; Ser572 [HPRD, PhosphoSite, phosphoELM]; Ser579 [HPRD, KEA, SIGNOR; PMID 10090741, 12387894, 7706316, 8999860, 9735171, 9771888, 9832145]; Ser597 [HPRD, PhosphoSite, phosphoELM]; Ser602 [KEA, SIGNOR; PMID 8999860]; Ser620 [PhosphoSite, phosphoELM]; Ser622 [KEA, SIGNOR; PMID 7706316, 8999860]; Ser640 [HPRD, PhosphoSite, phosphoELM]; Ser669 [KEA, SIGNOR; PMID 11104762, 8999860]; Ser687 [HPRD, PhosphoSite, phosphoELM]
- PHKA1: Ser972 [HPRD, KEA, PhosphoSite, phosphoELM; PMID 10487978, 2108025]; Ser985 [HPRD, KEA, PhosphoSite, phosphoELM; PMID 10487978, 2108025]; Ser1007 [HPRD, KEA, phosphoELM; PMID 10487978, 2108025]; Ser1018 [HPRD, KEA, PhosphoSite, phosphoELM; PMID 10487978, 10937878, 2108025]
- PHKG1: Ser31 [HPRD, KEA, PhosphoSite, SIGNOR, phosphoELM; PMID 7935360]; Ser82 [HPRD, KEA, SIGNOR, phosphoELM; PMID 7935360]
- PYGB: Ser15 [HPRD, KEA, PhosphoSite, phosphoELM; PMID 17081983, 9362479]
- PYGL: Ser15 [SIGNOR; PMID 22225877]
- PYGM: Ser15 [HPRD, KEA, PhosphoSite, SIGNOR, phosphoELM; PMID 16083285, 75187414, 22225877]